Hedgehog signaling pathway
Signed signalling graph, receptors to effectors. Organism: Homo sapiens.

- CUL1 FBXW11 (any of CUL1, FBXW11, BTRC) inhibits (-) GLI1 SUFU; GLI1 KIF7
- GRK2 102800317 (any of GRK2, GRK3, TPTEP2-CSNK1E, CSNK1A1L, CSNK1A1, CSNK1D, CSNK1E, CSNK1G2, CSNK1G3, CSNK1G1) activates (+) SMO EVC2; SMO ARRB1
- SMO ARRB1 (any of SMO, ARRB1, ARRB2) activates (+) GLI1 KIF7; GLI1 SUFU
- SMO ARRB1 (any of SMO, ARRB1, ARRB2) inhibits (-) PRKACA
- SMO EVC2 (any of SMO, EVC2, EVC) inhibits (-) PRKACA
- PRKACA (any of PRKACA, PRKACB, PRKACG) activates (+) Apoptosis
- GPR161 ARRB1 (any of GPR161, ARRB1, ARRB2) activates (+) GLI1 KIF7; GLI1 SUFU
- ARRB1 KIF3A (any of ARRB1, ARRB2, KIF3A) activates (+) GLI1 KIF7; GLI1 SUFU
- GLI1 SUFU (any of GLI1, GLI2, GLI3, SUFU) activates (+) Transcription regulation
- GLI1 KIF7 (any of GLI1, GLI2, GLI3, KIF7) activates (+) GLI1; SUFU
- SPOPL (any of SPOPL, SPOP) inhibits (-) GLI1; CUL3
- CUL3 inhibits (-) GLI1
- GLI1 (any of GLI1, GLI2, GLI3) activates (+) GLI1; PTCH1; HHIP; CCND1; BCL2
- BCL2 activates (+) Apoptosis
- CCND1 (any of CCND1, CCND2) activates (+) Cell division
- GLI1 (any of GLI1, GLI2, GLI3) activates (+) Transcription regulation
- PTCH1 (any of PTCH1, PTCH2) inhibits (-) SMO
- GPR161 activates (+) 3',5'-cyclic AMP
- 3',5'-cyclic AMP activates (+) 102800317 PRKACA; GSK3B PRKACA
- GSK3B PRKACA (any of GSK3B, PRKACA, PRKACB, PRKACG) activates (+) GLI1 SUFU; GLI1 KIF7
- 102800317 PRKACA (any of TPTEP2-CSNK1E, CSNK1A1L, CSNK1A1, CSNK1D, CSNK1E, CSNK1G2, CSNK1G3, CSNK1G1, PRKACA, PRKACB, PRKACG) activates (+) GLI1 SUFU; GLI1 KIF7
- GLI1 KIF7 (any of GLI1, GLI2, GLI3, KIF7) activates (+) GLI1
- GLI1 SUFU (any of GLI1, GLI2, GLI3, SUFU) activates (+) GLI1
- GLI1 (any of GLI1, GLI2, GLI3) inhibits (-) GLI1; PTCH1; HHIP; CCND1; BCL2
- SMURF1 (any of SMURF1, SMURF2) inhibits (-) PTCH1
- CUL3 SPOPL (any of CUL3, SPOPL, SPOP) inhibits (-) SUFU
- HHIP inhibits (-) IHH
- IHH (any of IHH, DHH, SHH) activates (+) PTCH1 GAS1
- PTCH1 GAS1 (any of PTCH1, PTCH2, GAS1, LRP2, CDON, BOC) activates (+) PTCH1

Genes (47): ARRB1, ARRB2, BCL2, BOC, BTRC, CCND1, CCND2, CDON, CSNK1A1, CSNK1A1L, CSNK1D, CSNK1E, CSNK1G1, CSNK1G2, CSNK1G3, CUL1, CUL3, DHH, EVC, EVC2, FBXW11, GAS1, GLI1, GLI2, GLI3, GPR161, GRK2, GRK3, GSK3B, HHIP, IHH, KIF3A, KIF7, LRP2, PRKACA, PRKACB, PRKACG, PTCH1, PTCH2, SHH, SMO, SMURF1, SMURF2, SPOP, SPOPL, SUFU, TPTEP2-CSNK1E